Pathway: tetrahydrofolate interconversion
Organism: Trichodesmium erythraeum (strain IMS101)

Class: One-carbon metabolism

Member: Bifunctional protein FolD, gene folD (Tery_4172), UniProt Q10X46, EC 1.5.1.5, 3.5.4.9
  (6R)-5,10-methylene-5,6,7,8-tetrahydrofolate + NADP(+) = (6R)-5,10-methenyltetrahydrofolate + NADPH [RHEA:22812]
  (6R)-5,10-methenyltetrahydrofolate + H2O = (6R)-10-formyltetrahydrofolate + H(+) [RHEA:23700]
  Function: Catalyzes the oxidation of 5,10-methylenetetrahydrofolate to 5,10-methenyltetrahydrofolate and then the hydrolysis of 5,10-methenyltetrahydrofolate to 10-formyltetrahydrofolate.
  Evidence for the pathway: by sequence model
Member: Serine hydroxymethyltransferase, gene glyA (Tery_2660), UniProt Q111H1, EC 2.1.2.1
  (6R)-5,10-methylene-5,6,7,8-tetrahydrofolate + glycine + H2O = (6S)-5,6,7,8-tetrahydrofolate + L-serine [RHEA:15481]
  Cofactors: pyridoxal 5'-phosphate
  Location: Cytoplasm
  Evidence for the pathway: by sequence model
